Polypeptide chain elongation in Rhodospirillum centenum (strain ATCC 51521 / SW)

Class: Protein biosynthesis

Member: Elongation factor P, gene efp (RC1_1830), UniProt B6INP2
  Location: Cytoplasm
  Function: Involved in peptide bond synthesis. Stimulates efficient translation and peptide-bond synthesis on native or reconstituted 70S ribosomes in vitro. Probably functions indirectly by altering the affinity of the ribosome for aminoacyl-tRNA, thus increasing their reactivity as acceptors for peptidyl transferase.
  Evidence for the pathway: by sequence model
